MNXR164740: reaction in the MetaNetX namespace

Reaction: a soluble [acyl-carrier protein] + 9beta-mitosane core = (4S,6S,7R,8S)-7,10-dihydroxy-8-(hydroxymethyl)-2,5-diazatricyclo[7.4.0.04,6]trideca-1(9),10,12-triene-12-carboxy-[acp] + H2O
Mass and charge balanced.
Compounds:
- a soluble [acyl-carrier protein] (MNXM740695; metacycM:ACP), C14H25N3O8PS*2, charge -1, SMILES [*]N[C@@H](COP(=O)([O-])OCC(C)(C)[C@@H](O)C(=O)NCCC(=O)NCCS)C([*])=O
- 9beta-mitosane core (MNXM819319; metacycM:CPD-21966), C13H16N2O5, charge 0, SMILES [NH3+][C@H]1CN2C3=CC(C(=O)[O-])=CC(O)=C3[C@@H](CO)C2[C@@H]1O
- (4S,6S,7R,8S)-7,10-dihydroxy-8-(hydroxymethyl)-2,5-diazatricyclo[7.4.0.04,6]trideca-1(9),10,12-triene-12-carboxy-[acp] (MNXM744002; metacycM:Pre-Mitomycin-C-ACP), C27H39N5O12PS*2, charge -1, SMILES [*]N[C@@H](COP(=O)([O-])OCC(C)(C)[C@@H](O)C(=O)NCCC(=O)NCCSC(=O)C1=CC2=C(C(O)=C1)[C@@H](CO)[C@@H](O)[C@H]1N[C@H]1CN2)C([*])=O
- H2O (WATER; mnx:WATER), H2O, charge 0, SMILES [H]O[H]

The same reaction in each source database:
- MetaCyc RXN-20321: (4S,6S,7R,8S)-7,10-dihydroxy-8-(hydroxymethyl)-2,5-diazatricyclo[7.4.0.04,6]trideca-1(9),10,12-triene-12-carboxy-[acp] + H2O => 9beta-mitosane core + a soluble [acyl-carrier protein]
